plx-2
Organism: Caenorhabditis elegans
Protein name: Plexin-2

Ligands in cell-cell communication lists:
- mab-20 (Semaphorin-2A): listed by Armingol 2022; Cell migration; membrane-bound; Semaphorin (axon guidance) to Plexin (semaphorin receptor); literature supported
- slt-1 (Slit homolog 1 protein): listed by Armingol 2022; Cell migration; secreted; Slit (dorsal nerve cord) to Plexin (semaphorin receptor); putative based on literature
- smp-1 (Semaphorin-1A): listed by Armingol 2022; Cell migration; secreted; Semaphorin to Plexin (semaphorin receptor); putative based on literature
- smp-2: listed by Armingol 2022; Cell migration; secreted; Semaphorin to Plexin (semaphorin receptor); putative based on literature